OptFlux repository model iTT548: genome-scale metabolic model of an organism that the file does not name

The model has 855 reactions, 694 metabolites and 548 genes. Metabolites by compartment: cytoplasm 623, extracellular 71.

Subsystems (reactions, genes):
- Cofactor and Prosthetic Group Biosynthesis: 140, 98
- Nucleotide Salvage Pathway: 122, 69
- Exchange Reactions: 72, 0
- Transport, Extracellular: 70, 46
- Valine, Leucine, and Isoleucine Metabolism: 45, 40
- Alternate Carbon Metabolism: 42, 32
- Tyrosine, Tryptophan, and Phenylalanine Metabolism: 37, 33
- Arginine and Proline Metabolism: 35, 27
- Glycolysis/Gluconeogenesis: 22, 33
- Threonine and Lysine Metabolism: 22, 23
- Membrane Lipid Metabolism: 21, 30
- Cysteine and methionine metabolism: 20, 17
- Cell Envelope Biosynthesis: 19, 17
- Pentose Phosphate Pathway: 17, 15
- Glycine and Serine Metabolism: 17, 16
- Carotenoid biosynthesis: 16, 6
- Citric Acid Cycle: 14, 13
- Glycerophospholipid metabolism: 13, 3
- Butanoate metabolism: 12, 13
- Histidine Metabolism: 11, 11
- Oxidative Phosphorylation: 10, 34
- Folate Metabolism: 9, 8
- Pyruvate metabolism: 8, 10
- Alanine and Aspartate Metabolism: 7, 8
- Glutamate Metabolism: 6, 8
- Glycerolipid metabolism: 5, 4
- Glyoxylate and dicarboxylate metabolism: 5, 6
- Pyruvate Metabolism: 5, 2
- Lipoic acid metabolism: 4, 2
- Reactions with no subsystem: 4, 2
- Methylglyoxal Metabolism: 3, 3
- Propanoate metabolism: 3, 5
- Sulfur metabolism: 3, 5
- Anaplerotic Reactions: 2, 2
- Beta-Alanine metabolism: 2, 1
- Inositol phosphate metabolism: 2, 1
- Nitrogen metabolism: 2, 2
- Methane metabolism: 2, 2
- Unassigned: 2, 1
- Uassigned: 1, 0
- Sphingolipid metabolism: 1, 1
- Limonene and pinene degradation: 1, 0
- Inorganic Ion Transport and Metabolism: 1, 0

Biomass reaction Biomass reaction (70 C): 0.1582 L-Aspartate + 0.2696 L-Glutamate + 0.2076 L-Serine + 0.0375 L-Histidine + 0.4716 Glycine + 0.1531 L-Threonine + 0.3231 L-Arginine + 0.5434 L-Alanine + 0.1052 L-Tyrosine + 0.1668 L-Valine + 0.1322 L-Phenylalanine + 0.0593 L-Isoleucine + 0.3744 L-Leucine + 0.1337 L-Lysine + 0.2898 L-Proline + 0.1582 L-Asparagine + 0.0134 L-Cysteine + 0.2714 L-Glutamine + 0.0224 L-Methionine + 0.0654 L-Tryptophan + 0.011 UDP-N-acetylmuramate + 0.011 UDP-N-acetyl-D-glucosamine + 0.011 D-Glutamate + 0.011 L-Ornithine + 0.0259 D-Alanine + 0.0098 Deoxythymidine triphosphate + 0.0223 2'-Deoxyguanosine 5'-triphosphate (dGTP) + 0.0223 Deoxycytidine 5'-triphosphate (dCTP) + 0.0098 Deoxyadenosine 5'-triphosphate (dATP) + 0.0586 Cytidine 5'-triphosphate (CTP) + 0.1455 Guanosine 5'-triphosphate (GTP) + 0.0976 Uridine 5'-triphosphate (UTP) + 0.01095 monoglucosyl-1,2 diacylglycerol + 0.0091 diglucosyl-1,2 diacylglycerol + 0.1113 Thermozeaxanthin + 0.0031 Phosphatidylethanolamine + 0.0022 phosphatidylglycerol + 0.0066 1-phosphatidyl-inositol + 0.0012 cardiolipin + 0.0404 N-acylphosphoethanolamine + 59.81 Adenosine 5'-triphosphate (ATP) => 59.81 Adenosine 5'-diphosphate (ADP) + 59.81 Orthophosphate + 0.3659 Diphosphate